HrcA regulon
Bradyrhizobium sp. BTAi1, RegPrecise 3

Biological process: Heat shock response
Effector: Heat shock
Regulator family: HrcA
Regulator locus tag: BBta_0187
Regulog: HrcA - Rhizobiales
Regulator type: Transcription factor
Regulation mode: repressor
Size: 6 genes in 3 operons
Method: comparative genomics reconstruction; positions are relative to the first gene's start codon

Regulated operons:
Operon groS-groL
  Site: CTGGCACTCGCCGGCAGCGACTGCCAA at -71 (score 6.4)
  groS (BBta_5284): Heat shock protein 60 family co-chaperone GroES
  groL (BBta_5285): Heat shock protein 60 family chaperone GroEL
Operon groS-groL
  Site: TTAGCACTCGGAGGGCACGATTGCTAA at -126 (score 6.5)
  groS (BBta_1672): Heat shock protein 60 family co-chaperone GroES
  groL (BBta_1671): Heat shock protein 60 family chaperone GroEL
Operon groS-groL
  Site: CTGGCAATCGTTCCCACCGAGTGCCAA at -143 (score 6.1)
  groS (BBta_3033): Heat shock protein 60 family co-chaperone GroES
  groL (BBta_3034): Heat shock protein 60 family chaperone GroEL
